Regulon: SdaR regulon
Species: Vibrio parahaemolyticus RIMD 2210633
Database: RegPrecise 3
Biological process: Glycerate utilization
Effector: D-glycerate
Regulator family: SdaR
Regulator locus tag: VPA0115
Regulog: SdaR - Vibrionales
Regulator type: Transcription factor
Regulation mode: activator
Size: 2 genes in 1 operons
Method: comparative genomics reconstruction; positions are relative to the first gene's start codon

Regulated operons:
- grtP-garK. Site: TATTGTGCATTTGCACAATA at -158 (score 6.8). Genes: grtP (VPA0116): D-glycerate transporter, GntP family; garK (VPA0117): Glycerate kinase (EC 2.7.1.31).
